# YALI0_B05038g regulon

Organism: Yarrowia lipolytica CLIB122
Source: YEASTRACT+
Targets: 1005 genes: 0 with DNA binding evidence, 1005 with expression evidence, 0 with both
Sign: positive means that the factor raises the gene's expression

Microarray analysis - wt vs TF mutant (indirect evidence; PMID 23826133). Strain CHY33188. Condition: Cells undergoing the yeast-to-hypha transition, grown in a 1% N-acetylglucosamine and 50 mM citrate buffer, pH 6.0, at 28.C and sampled at 60 minutes. Genes positively regulated (95):
YALI0_A00110g, YALI0_A01067g, YALI0_A02423g, YALI0_A04455g, YALI0_A20988g, YALI0_B00154g, YALI0_B00748g, YALI0_B05104g, YALI0_B05346g, YALI0_B07007g, YALI0_B08008g, YALI0_B08206g, YALI0_B08272g, YALI0_B09273g, YALI0_B11242g, YALI0_B13992g, YALI0_B14102g, YALI0_B14311g, YALI0_B14553g, YALI0_B14993g, YALI0_B16632g, YALI0_B16984g, YALI0_B20416g, YALI0_B21230g, YALI0_B21450g,
YALI0_B22198g, YALI0_B22506g, YALI0_C05621g, YALI0_C05885g, YALI0_C08613g, YALI0_C08767g, YALI0_C12100g, YALI0_C13244g, YALI0_C13926g, YALI0_C14498g, YALI0_C15488g, YALI0_C15895g, YALI0_C15939g, YALI0_C16148g, YALI0_C18293g, YALI0_C18491g, YALI0_C20265g, YALI0_C21043g, YALI0_C22836g, YALI0_C22924g, YALI0_C23034g, YALI0_D00154g, YALI0_D00275g, YALI0_D02995g, YALI0_D03949g,
YALI0_D05181g, YALI0_D05621g, YALI0_D08536g, YALI0_D13684g, YALI0_D15664g, YALI0_D15862g, YALI0_D16423g, YALI0_D18359g, YALI0_D18381g, YALI0_D22660g, YALI0_D24365g, YALI0_D25784g, YALI0_E00154g, YALI0_E00264g, YALI0_E01254g, YALI0_E05907g, YALI0_E06105g, YALI0_E07073g, YALI0_E10329g, YALI0_E14509g, YALI0_E14729g, YALI0_E14927g, YALI0_E15015g, YALI0_E24651g, YALI0_E25982g,
YALI0_E26026g, YALI0_E27247g, YALI0_E29227g, YALI0_E29359g, YALI0_E33627g, YALI0_F00242g, YALI0_F03366g, YALI0_F03432g, YALI0_F04103g, YALI0_F07975g, YALI0_F14333g, YALI0_F16335g, YALI0_F22429g, YALI0_F23441g, YALI0_F24937g, YALI0_F25333g, YALI0_F25707g, YALI0_F27159g, YALI0_F29249g, YALI0_F31229g

Microarray analysis - WT vs TF Deletion (indirect evidence; PMID 23826133). Strain E122. Condition: Cells in exponential growth, in YEPD medium at 28°C until OD600 = 1.8. Transcription factor gene deletion. Genes positively regulated (246):
YALI0_A00176g, YALI0_A00682g, YALI0_A00847g, YALI0_A01089g, YALI0_A02416g, YALI0_A02673g, YALI0_A03069g, YALI0_A05885g, YALI0_A06974g, YALI0_A07733g, YALI0_A08998g, YALI0_A09383g, YALI0_A10747g, YALI0_A10901g, YALI0_A11847g, YALI0_A12815g, YALI0_A15147g, YALI0_A16291g, YALI0_A17020g, YALI0_A17061g, YALI0_A17314g, YALI0_A18568g, YALI0_A19910g, YALI0_A20350g, YALI0_A21285g,
YALI0_A21307g, YALI0_A21373g, YALI0_A21417g, YALI0_A21439g, YALI0_A21461g, YALI0_B01408g, YALI0_B02112g, YALI0_B02794g, YALI0_B03124g, YALI0_B03366g, YALI0_B04906g, YALI0_B05236g, YALI0_B05522g, YALI0_B05918g, YALI0_B07403g, YALI0_B07535g, YALI0_B08734g, YALI0_B09625g, YALI0_B09955g, YALI0_B10021g, YALI0_B10087g, YALI0_B10406g, YALI0_B12078g, YALI0_B12980g, YALI0_B13156g,
YALI0_B13354g, YALI0_B13904g, YALI0_B14014g, YALI0_B14487g, YALI0_B15312g, YALI0_B15334g, YALI0_B15840g, YALI0_B16192g, YALI0_B16852g, YALI0_B17798g, YALI0_B18524g, YALI0_B19228g, YALI0_B20636g, YALI0_B21318g, YALI0_B21406g, YALI0_B22176g, YALI0_B22308g, YALI0_B22660g, YALI0_B23122g, YALI0_C00297g, YALI0_C00649g, YALI0_C01221g, YALI0_C01287g, YALI0_C01738g, YALI0_C02343g,
YALI0_C03465g, YALI0_C04477g, YALI0_C04543g, YALI0_C05687g, YALI0_C05797g, YALI0_C06171g, YALI0_C06259g, YALI0_C06424g, YALI0_C06534g, YALI0_C07612g, YALI0_C07953g, YALI0_C09240g, YALI0_C09658g, YALI0_C10098g, YALI0_C11209g, YALI0_C12364g, YALI0_C14388g, YALI0_C15004g, YALI0_C16995g, YALI0_C20060g, YALI0_C20405g, YALI0_C20669g, YALI0_C20977g, YALI0_C21021g, YALI0_C21956g,
YALI0_C22088g, YALI0_C22748g, YALI0_C23859g, YALI0_D00649g, YALI0_D02167g, YALI0_D03245g, YALI0_D04268g, YALI0_D04290g, YALI0_D04510g, YALI0_D05379g, YALI0_D05687g, YALI0_D06303g, YALI0_D07436g, YALI0_D08206g, YALI0_D09889g, YALI0_D10285g, YALI0_D11242g, YALI0_D11286g, YALI0_D12386g, YALI0_D12661g, YALI0_D13104g, YALI0_D13662g, YALI0_D15114g, YALI0_D16291g, YALI0_D16445g,
YALI0_D16753g, YALI0_D17138g, YALI0_D18678g, YALI0_D18964g, YALI0_D19162g, YALI0_D19272g, YALI0_D19338g, YALI0_D19360g, YALI0_D19426g, YALI0_D20526g, YALI0_D21010g, YALI0_D21593g, YALI0_D21648g, YALI0_D22352g, YALI0_D22957g, YALI0_D24475g, YALI0_D25630g, YALI0_D27236g, YALI0_E00308g, YALI0_E00638g, YALI0_E02134g, YALI0_E02310g, YALI0_E02684g, YALI0_E03212g, YALI0_E03278g,
YALI0_E03674g, YALI0_E05137g, YALI0_E05511g, YALI0_E05819g, YALI0_E06083g, YALI0_E07315g, YALI0_E07535g, YALI0_E08184g, YALI0_E08382g, YALI0_E09064g, YALI0_E11209g, YALI0_E11495g, YALI0_E13860g, YALI0_E14190g, YALI0_E14817g, YALI0_E15378g, YALI0_E15400g, YALI0_E17853g, YALI0_E18326g, YALI0_E18348g, YALI0_E18568g, YALI0_E18744g, YALI0_E19657g, YALI0_E19745g, YALI0_E20207g,
YALI0_E20405g, YALI0_E20427g, YALI0_E20471g, YALI0_E20515g, YALI0_E20625g, YALI0_E21307g, YALI0_E23408g, YALI0_E23474g, YALI0_E23947g, YALI0_E24057g, YALI0_E24189g, YALI0_E24211g, YALI0_E24387g, YALI0_E24695g, YALI0_E25047g, YALI0_E25091g, YALI0_E25828g, YALI0_E26873g, YALI0_E27049g, YALI0_E27137g, YALI0_E27715g, YALI0_E27808g, YALI0_E27940g, YALI0_E27962g, YALI0_E29381g,
YALI0_E31493g, YALI0_E31757g, YALI0_E31889g, YALI0_E33429g, YALI0_E33935g, YALI0_E34045g, YALI0_E34265g, YALI0_E34375g, YALI0_E34419g, YALI0_E34441g, YALI0_E34749g, YALI0_F00682g, YALI0_F00880g, YALI0_F00990g, YALI0_F02497g, YALI0_F04620g, YALI0_F07953g, YALI0_F08129g, YALI0_F08283g, YALI0_F08415g, YALI0_F09119g, YALI0_F09273g, YALI0_F09559g, YALI0_F09581g, YALI0_F10175g,
YALI0_F10219g, YALI0_F12089g, YALI0_F12133g, YALI0_F12551g, YALI0_F14817g, YALI0_F16753g, YALI0_F18282g, YALI0_F18590g, YALI0_F18854g, YALI0_F22055g, YALI0_F22561g, YALI0_F23595g, YALI0_F23793g, YALI0_F25597g, YALI0_F26059g, YALI0_F26917g, YALI0_F26983g, YALI0_F27049g, YALI0_F27621g, YALI0_F29909g, YALI0_F30987g

Microarray analysis - wt vs TF mutant (indirect evidence; PMID 23826133). Strain CHY33188. Condition: Cells undergoing the yeast-to-hypha transition, grown in a 1% N-acetylglucosamine and 50 mM citrate buffer, pH 6.0, at 28.C and sampled at 180 minutes. Genes positively regulated (62):
YALI0_A00286g, YALI0_A03509g, YALI0_A03817g, YALI0_A07106g, YALI0_A10310g, YALI0_A19140g, YALI0_B03278g, YALI0_B05368g, YALI0_B05764g, YALI0_B08514g, YALI0_B09119g, YALI0_B11462g, YALI0_B12210g, YALI0_B12738g, YALI0_B18040g, YALI0_B23342g, YALI0_C00539g, YALI0_C03267g, YALI0_C08877g, YALI0_C11946g, YALI0_C13596g, YALI0_C16500g, YALI0_C21648g, YALI0_C21868g, YALI0_D02519g,
YALI0_D05511g, YALI0_D07788g, YALI0_D10989g, YALI0_D14630g, YALI0_D17028g, YALI0_D20416g, YALI0_D24299g, YALI0_D26884g, YALI0_E09196g, YALI0_E09306g, YALI0_E10351g, YALI0_E12397g, YALI0_E17545g, YALI0_E19052g, YALI0_E19338g, YALI0_E19481g, YALI0_E20669g, YALI0_E26389g, YALI0_E26939g, YALI0_F04686g, YALI0_F04708g, YALI0_F06182g, YALI0_F08019g, YALI0_F09856g, YALI0_F10747g,
YALI0_F12529g, YALI0_F12771g, YALI0_F15235g, YALI0_F16731g, YALI0_F20658g, YALI0_F21725g, YALI0_F23969g, YALI0_F26609g, YALI0_F28083g, YALI0_F30877g, YALI0_F31317g, YALI0_F31339g

Microarray analysis - WT vs TF Deletion (indirect evidence; PMID 23826133). Strain E122. Condition: Cells in exponential growth, in YEPD medium at 28°C until OD600 = 1.8. Yeast-to-hypha transition, in a 1% N-acetylglucosamine and 50 mM citrate buffer, pH 6.0, at 28°C and sampled at 60 min. Transcription factor gene deletion. Genes negatively regulated (237):
YALI0_A00594g, YALI0_A02178g, YALI0_A02651g, YALI0_A03773g, YALI0_A03839g, YALI0_A10615g, YALI0_A12023g, YALI0_A17985g, YALI0_A18205g, YALI0_A20614g, YALI0_B00264g, YALI0_B00550g, YALI0_B01034g, YALI0_B01320g, YALI0_B01386g, YALI0_B01782g, YALI0_B01980g, YALI0_B02222g, YALI0_B02574g, YALI0_B03938g, YALI0_B04180g, YALI0_B04774g, YALI0_B05434g, YALI0_B06116g, YALI0_B07051g,
YALI0_B07425g, YALI0_B07755g, YALI0_B08052g, YALI0_B08118g, YALI0_B08426g, YALI0_B09471g, YALI0_B09581g, YALI0_B09779g, YALI0_B09991g, YALI0_B09999g, YALI0_B10021g, YALI0_B10736g, YALI0_B10802g, YALI0_B11528g, YALI0_B11572g, YALI0_B11594g, YALI0_B11946g, YALI0_B12276g, YALI0_B12342g, YALI0_B12474g, YALI0_B12716g, YALI0_B15598g, YALI0_B16280g, YALI0_B16412g, YALI0_B16764g,
YALI0_B17930g, YALI0_B18326g, YALI0_B20108g, YALI0_B21076g, YALI0_B21516g, YALI0_B21868g, YALI0_B22066g, YALI0_B22374g, YALI0_B22550g, YALI0_C01441g, YALI0_C02717g, YALI0_C03355g, YALI0_C03443g, YALI0_C04004g, YALI0_C05731g, YALI0_C06083g, YALI0_C06446g, YALI0_C06798g, YALI0_C07843g, YALI0_C08052g, YALI0_C09031g, YALI0_C09328g, YALI0_C09526g, YALI0_C11165g, YALI0_C11209g,
YALI0_C11341g, YALI0_C14630g, YALI0_C15092g, YALI0_C16841g, YALI0_C16929g, YALI0_C18381g, YALI0_C18645g, YALI0_C19448g, YALI0_C19624g, YALI0_C19682g, YALI0_C20141g, YALI0_C21065g, YALI0_C21362g, YALI0_C21846g, YALI0_C23452g, YALI0_C24101g, YALI0_C24255g, YALI0_D00693g, YALI0_D01265g, YALI0_D01892g, YALI0_D01980g, YALI0_D03531g, YALI0_D05005g, YALI0_D05159g, YALI0_D06303g,
YALI0_D06842g, YALI0_D08668g, YALI0_D08690g, YALI0_D08734g, YALI0_D10329g, YALI0_D10483g, YALI0_D11110g, YALI0_D11792g, YALI0_D12144g, YALI0_D12400g, YALI0_D13068g, YALI0_D13838g, YALI0_D14102g, YALI0_D15224g, YALI0_D15708g, YALI0_D17116g, YALI0_D17424g, YALI0_D18106g, YALI0_D18898g, YALI0_D20570g, YALI0_D20768g, YALI0_D21934g, YALI0_D21956g, YALI0_D22638g, YALI0_D23683g,
YALI0_D23859g, YALI0_D24343g, YALI0_D25322g, YALI0_D26345g, YALI0_D26488g, YALI0_D27170g, YALI0_D27324g, YALI0_E00550g, YALI0_E01100g, YALI0_E01210g, YALI0_E01540g, YALI0_E01584g, YALI0_E02882g, YALI0_E03828g, YALI0_E05313g, YALI0_E05533g, YALI0_E06193g, YALI0_E07425g, YALI0_E07898g, YALI0_E08387g, YALI0_E08844g, YALI0_E09691g, YALI0_E10439g, YALI0_E10549g, YALI0_E11891g,
YALI0_E12133g, YALI0_E12595g, YALI0_E13255g, YALI0_E14124g, YALI0_E14707g, YALI0_E16280g, YALI0_E16434g, YALI0_E17303g, YALI0_E17325g, YALI0_E17611g, YALI0_E17919g, YALI0_E18854g, YALI0_E19965g, YALI0_E20119g, YALI0_E20163g, YALI0_E21241g, YALI0_E21505g, YALI0_E21626g, YALI0_E21780g, YALI0_E21846g, YALI0_E22352g, YALI0_E23716g, YALI0_E23859g, YALI0_E24673g, YALI0_E25003g,
YALI0_E25025g, YALI0_E25608g, YALI0_E25696g, YALI0_E26048g, YALI0_E26125g, YALI0_E26686g, YALI0_E26917g, YALI0_E27940g, YALI0_E30217g, YALI0_E30349g, YALI0_E30877g, YALI0_E31603g, YALI0_E31713g, YALI0_E31735g, YALI0_E32967g, YALI0_F00396g, YALI0_F00462g, YALI0_F02805g, YALI0_F03498g, YALI0_F04664g, YALI0_F04730g, YALI0_F05544g, YALI0_F05808g, YALI0_F06226g, YALI0_F06468g,
YALI0_F08393g, YALI0_F08657g, YALI0_F08701g, YALI0_F09427g, YALI0_F09537g, YALI0_F09834g, YALI0_F10153g, YALI0_F10175g, YALI0_F10373g, YALI0_F12111g, YALI0_F13453g, YALI0_F13475g, YALI0_F14245g, YALI0_F16115g, YALI0_F16137g, YALI0_F17204g, YALI0_F17556g, YALI0_F18876g, YALI0_F20372g, YALI0_F21010g, YALI0_F22825g, YALI0_F23221g, YALI0_F23485g, YALI0_F23903g, YALI0_F24321g,
YALI0_F24387g, YALI0_F24409g, YALI0_F24739g, YALI0_F24893g, YALI0_F27049g, YALI0_F27885g, YALI0_F28831g, YALI0_F29205g, YALI0_F30393g, YALI0_F31053g, YALI0_F31251g, YALI0_F31383g

Microarray analysis - WT vs TF Deletion (indirect evidence; PMID 23826133). Strain E122. Condition: Cells in exponential growth, in YEPD medium at 28°C until OD600 = 1.8. Yeast-to-hypha transition, in a 1% N-acetylglucosamine and 50 mM citrate buffer, pH 6.0, at 28°C and sampled at 180 min. Transcription factor gene deletion. Genes negatively regulated (153):
YALI0_A00759g, YALI0_A01023g, YALI0_A02629g, YALI0_A08360g, YALI0_A12419g, YALI0_A15774g, YALI0_A16379g, YALI0_A16588g, YALI0_A16841g, YALI0_A18469g, YALI0_B02544g, YALI0_B03575g, YALI0_B04004g, YALI0_B07359g, YALI0_B08426g, YALI0_B09867g, YALI0_B14685g, YALI0_B16522g, YALI0_B18744g, YALI0_B19602g, YALI0_B21494g, YALI0_B21846g, YALI0_B23100g, YALI0_B23408g, YALI0_C00209g,
YALI0_C00847g, YALI0_C01397g, YALI0_C01485g, YALI0_C01859g, YALI0_C02981g, YALI0_C03564g, YALI0_C04026g, YALI0_C04433g, YALI0_C05258g, YALI0_C05731g, YALI0_C05753g, YALI0_C06534g, YALI0_C06798g, YALI0_C07843g, YALI0_C08811g, YALI0_C09240g, YALI0_C10252g, YALI0_C10626g, YALI0_C10945g, YALI0_C11165g, YALI0_C11209g, YALI0_C12518g, YALI0_C15466g, YALI0_C16049g, YALI0_C16368g,
YALI0_C16566g, YALI0_C16951g, YALI0_C19338g, YALI0_C19668g, YALI0_C19800g, YALI0_C20060g, YALI0_C20251g, YALI0_C21065g, YALI0_C21450g, YALI0_C23276g, YALI0_C23452g, YALI0_C23474g, YALI0_C23991g, YALI0_C24145g, YALI0_D03465g, YALI0_D05005g, YALI0_D05041g, YALI0_D07260g, YALI0_D07942g, YALI0_D07986g, YALI0_D08250g, YALI0_D08690g, YALI0_D09339g, YALI0_D09889g, YALI0_D10725g,
YALI0_D10813g, YALI0_D11308g, YALI0_D11660g, YALI0_D15466g, YALI0_D17622g, YALI0_D21076g, YALI0_D22352g, YALI0_D23815g, YALI0_D24057g, YALI0_D24145g, YALI0_D25102g, YALI0_D26488g, YALI0_E00110g, YALI0_E00638g, YALI0_E00924g, YALI0_E01562g, YALI0_E02266g, YALI0_E03212g, YALI0_E03586g, YALI0_E04422g, YALI0_E05313g, YALI0_E06809g, YALI0_E08932g, YALI0_E11407g, YALI0_E12859g,
YALI0_E14146g, YALI0_E14190g, YALI0_E17677g, YALI0_E17787g, YALI0_E18238g, YALI0_E18502g, YALI0_E18546g, YALI0_E18634g, YALI0_E19030g, YALI0_E19921g, YALI0_E19965g, YALI0_E20999g, YALI0_E21307g, YALI0_E23672g, YALI0_E23859g, YALI0_E25003g, YALI0_E26279g, YALI0_E26686g, YALI0_E27093g, YALI0_E27181g, YALI0_E27511g, YALI0_E30327g, YALI0_E31581g, YALI0_E31603g, YALI0_E34507g,
YALI0_E35222g, YALI0_F01628g, YALI0_F01650g, YALI0_F02607g, YALI0_F02651g, YALI0_F04059g, YALI0_F04169g, YALI0_F04378g, YALI0_F05038g, YALI0_F08217g, YALI0_F11077g, YALI0_F13937g, YALI0_F16401g, YALI0_F18084g, YALI0_F18414g, YALI0_F19140g, YALI0_F22121g, YALI0_F22209g, YALI0_F22847g, YALI0_F23551g, YALI0_F23749g, YALI0_F25839g, YALI0_F26191g, YALI0_F26587g, YALI0_F28765g,
YALI0_F29359g, YALI0_F29909g, YALI0_F30041g

Microarray analysis - WT vs TF Deletion (indirect evidence; PMID 23826133). Strain E122. Condition: Cells in exponential growth, in YEPD medium at 28°C until OD600 = 1.8. Transcription factor gene deletion. Genes negatively regulated (161):
YALI0_A01023g, YALI0_A02178g, YALI0_A03399g, YALI0_A10252g, YALI0_A11473g, YALI0_A12925g, YALI0_A15488g, YALI0_A18271g, YALI0_A19228g, YALI0_A20614g, YALI0_A20790g, YALI0_A20834g, YALI0_B04884g, YALI0_B05434g, YALI0_B06919g, YALI0_B07601g, YALI0_B07623g, YALI0_B08426g, YALI0_B09669g, YALI0_B09713g, YALI0_B09867g, YALI0_B10219g, YALI0_B10802g, YALI0_B11440g, YALI0_B11880g,
YALI0_B12606g, YALI0_B13046g, YALI0_B13882g, YALI0_B18854g, YALI0_B19008g, YALI0_B19602g, YALI0_B19976g, YALI0_B20086g, YALI0_B21032g, YALI0_B21296g, YALI0_B22550g, YALI0_B23408g, YALI0_C00693g, YALI0_C01617g, YALI0_C02409g, YALI0_C03564g, YALI0_C03586g, YALI0_C04818g, YALI0_C05082g, YALI0_C06754g, YALI0_C08473g, YALI0_C08701g, YALI0_C08833g, YALI0_C09031g, YALI0_C09141g,
YALI0_C10923g, YALI0_C10945g, YALI0_C11165g, YALI0_C14344g, YALI0_C15268g, YALI0_C18183g, YALI0_C19360g, YALI0_C19426g, YALI0_C19668g, YALI0_C19844g, YALI0_C23430g, YALI0_C23452g, YALI0_C23474g, YALI0_C23925g, YALI0_D01936g, YALI0_D04763g, YALI0_D06017g, YALI0_D06369g, YALI0_D06479g, YALI0_D06545g, YALI0_D08635g, YALI0_D09185g, YALI0_D09339g, YALI0_D10043g, YALI0_D10329g,
YALI0_D10967g, YALI0_D15906g, YALI0_D17798g, YALI0_D19602g, YALI0_D23705g, YALI0_D24145g, YALI0_D25828g, YALI0_D25872g, YALI0_D25938g, YALI0_D26598g, YALI0_E01034g, YALI0_E01364g, YALI0_E01584g, YALI0_E02882g, YALI0_E03036g, YALI0_E03366g, YALI0_E03388g, YALI0_E03498g, YALI0_E03542g, YALI0_E03938g, YALI0_E06039g, YALI0_E06519g, YALI0_E06809g, YALI0_E07271g, YALI0_E07920g,
YALI0_E08756g, YALI0_E09218g, YALI0_E09449g, YALI0_E10747g, YALI0_E11627g, YALI0_E14366g, YALI0_E14971g, YALI0_E15686g, YALI0_E18161g, YALI0_E18788g, YALI0_E21846g, YALI0_E22220g, YALI0_E22286g, YALI0_E22957g, YALI0_E23859g, YALI0_E24673g, YALI0_E24827g, YALI0_E27203g, YALI0_E27654g, YALI0_E28548g, YALI0_E29953g, YALI0_E30965g, YALI0_E31218g, YALI0_E31603g, YALI0_E32329g,
YALI0_E32835g, YALI0_E33583g, YALI0_E35222g, YALI0_F02959g, YALI0_F03025g, YALI0_F03113g, YALI0_F03685g, YALI0_F03751g, YALI0_F03905g, YALI0_F05016g, YALI0_F08833g, YALI0_F09515g, YALI0_F09691g, YALI0_F10373g, YALI0_F10901g, YALI0_F12595g, YALI0_F13937g, YALI0_F14025g, YALI0_F15411g, YALI0_F15543g, YALI0_F19316g, YALI0_F20900g, YALI0_F21428g, YALI0_F21637g, YALI0_F21659g,
YALI0_F21945g, YALI0_F23463g, YALI0_F24123g, YALI0_F24365g, YALI0_F25245g, YALI0_F25839g, YALI0_F26081g, YALI0_F27907g, YALI0_F28061g, YALI0_F30063g, YALI0_F30569g

Microarray analysis - WT vs TF Deletion (indirect evidence; PMID 23826133). Strain E122. Condition: Cells in exponential growth, in YEPD medium at 28°C until OD600 = 1.8. Yeast-to-hypha transition, in a 1% N-acetylglucosamine and 50 mM citrate buffer, pH 6.0, at 28°C and sampled at 15 min. Transcription factor gene deletion. Genes positively regulated (58):
YALI0_A01826g, YALI0_A09812g, YALI0_A10186g, YALI0_A14322g, YALI0_A18139g, YALI0_A19910g, YALI0_A21263g, YALI0_A21307g, YALI0_A21417g, YALI0_A21439g, YALI0_A21461g, YALI0_B12760g, YALI0_B16852g, YALI0_B19734g, YALI0_B20636g, YALI0_B20768g, YALI0_B21318g, YALI0_C00649g, YALI0_C03201g, YALI0_C12188g, YALI0_C12859g, YALI0_C20060g, YALI0_C20405g, YALI0_D00231g, YALI0_D00363g,
YALI0_D04004g, YALI0_D12705g, YALI0_D12947g, YALI0_D15400g, YALI0_D19866g, YALI0_D22957g, YALI0_D26642g, YALI0_E03894g, YALI0_E04510g, YALI0_E04620g, YALI0_E05819g, YALI0_E11517g, YALI0_E14146g, YALI0_E15664g, YALI0_E19745g, YALI0_E27115g, YALI0_E27291g, YALI0_E28371g, YALI0_E29381g, YALI0_E29403g, YALI0_E29579g, YALI0_E30085g, YALI0_E34265g, YALI0_F01320g, YALI0_F21109g,
YALI0_F22319g, YALI0_F22583g, YALI0_F22605g, YALI0_F25289g, YALI0_F25487g, YALI0_F25685g, YALI0_F27005g, YALI0_F29887g

Microarray analysis - WT vs TF Deletion (indirect evidence; PMID 23826133). Strain E122. Condition: Cells in exponential growth, in YEPD medium at 28°C until OD600 = 1.8. Yeast-to-hypha transition, in a 1% N-acetylglucosamine and 50 mM citrate buffer, pH 6.0, at 28°C and sampled at 15 min. Transcription factor gene deletion. Genes negatively regulated (112):
YALI0_A02981g, YALI0_A03861g, YALI0_A03905g, YALI0_A05379g, YALI0_A09449g, YALI0_A12925g, YALI0_A13585g, YALI0_A15488g, YALI0_A16720g, YALI0_A18183g, YALI0_A18524g, YALI0_A20438g, YALI0_A20614g, YALI0_B02222g, YALI0_B03784g, YALI0_B04092g, YALI0_B04488g, YALI0_B07051g, YALI0_B08052g, YALI0_B08426g, YALI0_B09779g, YALI0_B10153g, YALI0_B10560g, YALI0_B10758g, YALI0_B15304g,
YALI0_B16214g, YALI0_B17732g, YALI0_B18414g, YALI0_B19492g, YALI0_B20328g, YALI0_B21824g, YALI0_C00473g, YALI0_C02233g, YALI0_C02717g, YALI0_C09232g, YALI0_C10450g, YALI0_C10802g, YALI0_C11165g, YALI0_C11341g, YALI0_C19404g, YALI0_C19624g, YALI0_C19822g, YALI0_C20251g, YALI0_C21362g, YALI0_D00473g, YALI0_D02189g, YALI0_D03069g, YALI0_D03641g, YALI0_D04048g, YALI0_D05159g,
YALI0_D08140g, YALI0_D09163g, YALI0_D11396g, YALI0_D11462g, YALI0_D11792g, YALI0_D13860g, YALI0_D14410g, YALI0_D16687g, YALI0_D17116g, YALI0_D19140g, YALI0_D24343g, YALI0_D25476g, YALI0_D25828g, YALI0_E00550g, YALI0_E01100g, YALI0_E01210g, YALI0_E01584g, YALI0_E02904g, YALI0_E03366g, YALI0_E04763g, YALI0_E05533g, YALI0_E08756g, YALI0_E10483g, YALI0_E12353g, YALI0_E12683g,
YALI0_E13277g, YALI0_E13486g, YALI0_E14707g, YALI0_E14971g, YALI0_E20515g, YALI0_E23859g, YALI0_E23947g, YALI0_E25047g, YALI0_E26059g, YALI0_E26587g, YALI0_E27390g, YALI0_E27715g, YALI0_E31383g, YALI0_E31647g, YALI0_E31779g, YALI0_F00462g, YALI0_F00704g, YALI0_F03410g, YALI0_F05258g, YALI0_F06116g, YALI0_F08833g, YALI0_F13937g, YALI0_F15785g, YALI0_F18260g, YALI0_F21483g,
YALI0_F22759g, YALI0_F23089g, YALI0_F23485g, YALI0_F24145g, YALI0_F24167g, YALI0_F24717g, YALI0_F24959g, YALI0_F26367g, YALI0_F26565g, YALI0_F28171g, YALI0_F28193g, YALI0_F30393g

Systematic name: YALI0_B05038g
